flupyradifurone
Apis mellifera, Comparative Toxicogenomics Database, MeSH C000606086

Effects on cell and tissue processes:
- flupyradifurone affects defense response to fungus, in Digestive System (PMID 31874994)
